A compound

Properties:
- Formula: C26H28O12
- Exact mass: 532.1581
- Mol weight: 532.49

Reactions:
- UDP-D-xylose + Flavonol 3-O-D-glycoside <=> UDP + this compound (R03268, EC 2.4.2.35)

Classification:
- Glycosides > O-glycosides > Flavonoid glycosides > Flavones and flavonols

The compound described above: Flavonol 3-O-D-xylosylglycoside
KEGG compound C04069
Also called: Flavonol 3-O-[D-xylosyl-(1->2)-beta-D-glycoside]; Flavonol 3-[beta-D-xylosyl-(1->2)-beta-D-glycoside]

Comment:
- Generic compound in reaction hierarchy
- Xylosylglucoside or xylosylgalactoside

Cross-references:
- PubChem: 6764
- ChEBI: 16658
